SAH_riboswitch regulon
Pseudomonas fluorescens Pf-5, RegPrecise 3

Biological process: Methionine metabolism
Effector: S-adenosylhomocysteine
Regulator family: RF01057
Regulog: SAH_riboswitch - Pseudomonadaceae
Regulator type: RNA regulatory element
Size: 2 genes in 1 operons
Method: comparative genomics reconstruction; positions are relative to the first gene's start codon

Regulated operons:
Operon ahcY-metF
  Element: TGTCCGAGGGGCGCT... at -127 (score 58.8)
  ahcY (PFL_5798): Adenosylhomocysteinase (EC 3.3.1.1)
  metF (PFL_5799): 5,10-methylenetetrahydrofolate reductase (EC 1.5.1.20)
